Relations of Homo sapiens PLAC4 in Comparative Toxicogenomics Database, through Pathway Commons

PLAC4 is affected by 2,2',4,4'-Tetrabromodiphenyl ether [PMID 30202865]; beta-naphthoflavone [PMID 32858204]; butanal [PMID 26079696]; gold molecular entity [PMID 34973136]; hydralazine [PMID 17183730]; methyl methanesulfonate [PMID 23649840]; propofol [PMID 35238236]; valproic acid [PMID 17183730].